Relations between molecules in a Homo sapiens pathway from INOH.
Pathway Commons derived these pairs by rule from the database's reactions. Any PMIDs belong to those reactions, and may not test the pair. Where INOH names a whole class, such as kinases, every member is listed, tested or not.

- Each of 2-Oxo-glutaric acid, 3-Oxopropanoate, Malonate semialdehyde, L-glutamic acid is consumed under control of ABAT.
- beta-alanine is consumed under control of ABAT [PMID 15304357].
- Each of 2-Oxo-glutaric acid, beta-alanine is used to produce 3-Oxopropanoate, L-glutamic acid, Malonate semialdehyde.
- Each of 3-Oxopropanoate, Malonate semialdehyde, L-glutamic acid is used to produce 2-Oxo-glutaric acid, beta-alanine.
- ABAT controls production of 2-Oxo-glutaric acid, 3-Oxopropanoate, L-glutamic acid, Malonate semialdehyde; beta-alanine [PMID 15304357].
- 2-Oxo-glutaric acid reacts with beta-alanine.
- Each of 3-Oxopropanoate, Malonate semialdehyde reacts with L-glutamic acid.

Genes (1): ABAT
Small molecules (5): 2-Oxo-glutaric acid; 3-Oxopropanoate; L-glutamic acid; Malonate semialdehyde; beta-alanine

Pathway: 2-Oxo-glutaric acid + beta-Alanine = L-Glutamic acid + Malonate semialdehyde ( Pyrimidine Nucleotides and Nucleosides metabolism )